Schematic diagram showing the proposed Orai-Ca2+-IGFBP3 signaling complex transduction pathway
Orai-IGFBP3 signaling complex regulates high-glucose exposure-induced increased proliferation, permeability, and migration of human coronary artery endothelial cells. Suwen Bai, et al. BMJ Open Diabetes Res Care. 2020;8(1):e001400. PMC7580052, F5

Schematic diagram showing the proposed Orai-Ca2+-IGFBP3 signaling complex transduction pathway. Increased level of glucose might promote the overexpression and interactions of IGFBP3 and Orais in HCAECs and thus induce increased intracellular Ca2+ mediated by SOCE. Subsequently, increased intracellular Ca2+ may cause increased proliferation, permeability, and migration of endothelial cells. ER, endoplasmic reticulum; HCAECs, human coronary artery endothelial cells; HG, high glucose; IGFB3, insulin-like growth factor binding protein 3; SOCE, store-operated Ca2+ entry; STIM1, stromal interaction molecule.

Candidate Homo sapiens genes, from OCR of the figure and alias matching: IGFBP3, STIM1, CA2
